Protein lipoylation via endogenous pathway in Escherichia coli O6:H1 (strain CFT073 / ATCC 700928 / UPEC)

Class: Protein modification

Sub-pathway: protein N(6)-(lipoyl)lysine from octanoyl-[acyl-carrier-protein]
Step 1 of 2: Octanoyltransferase, gene lipB (c0720), UniProt P60722, EC 2.3.1.181
  octanoyl-[ACP] + L-lysyl-[protein] = N(6)-octanoyl-L-lysyl-[protein] + holo-[ACP] + H(+) [RHEA:17665]
  Location: Cytoplasm
  Evidence for the pathway: by sequence model
Step 2 of 2: Lipoyl synthase, gene lipA (c0718), UniProt P60717, EC 2.8.1.8
  [[Fe-S] cluster scaffold protein carrying a second [4Fe-4S](2+) cluster] + N(6)-octanoyl-L-lysyl-[protein] + 2 oxidized [2Fe-2S]-[ferredoxin] + 2 S-adenosyl-L-methionine + 4 H(+) = [[Fe-S] cluster scaffold protein] + N(6)-[(R)-dihydrolipoyl]-L-lysyl-[protein] + 4 Fe(3+) + 2 hydrogen sulfide + 2 5'-deoxyadenosine + 2 L-methionine + 2 reduced [2Fe-2S]-[ferredoxin] [RHEA:16585]
  Cofactors: [4Fe-4S] cluster
  Location: Cytoplasm
  Function: Catalyzes the radical-mediated insertion of two sulfur atoms into the C-6 and C-8 positions of the octanoyl moiety bound to the lipoyl domains of lipoate-dependent enzymes, thereby converting the octanoylated domains into lipoylated derivatives.
  Evidence for the pathway: by sequence model
